ITGA3 (integrin, alpha 3 (antigen CD49C, alpha 3 subunit of VLA-3 receptor))
Signalling relations curated in SPIKE. Organism: Homo sapiens.

- Member of: Integrin, alpha/beta1 (complex); Integrins, alpha (family)
- Interacts with: PDIA3 (IP) [PMID 17170699]; FHL2 (IP) [PMID 10906324, 16713569]; ITGB1 [PMID 14681455]